Fabricating Cu3P nanocubes via an in-situ phosphating strategy, which enables cuproptosis-enhanced sono-immunotherapy by activating the cGAS-STING pathway and sensitizing tumors to immune checkpoint blockade
Nanomedicine leverages cuproptosis-mediated cGAS-STING activation to enhance antitumor immunity. Chunfei Li, et al. J Nanobiotechnology. 2026;24(NA). PMC13020109, F18

Schematic illustration of fabricating Cu3P nanocubes via an in-situ phosphating strategy, which enables cuproptosis-enhanced sono-immunotherapy by activating the cGAS-STING pathway and sensitizing tumors to immune checkpoint blockade.Cu₃P sonozymes specifically release Cu ions in tumors to induce cuproptosis, which triggers mitochondrial damage and activates the cGAS-STING pathway, thereby amplifying antitumor immune responses and sensitizing immune checkpoint blockade

Automatic matches of the figure's words to Homo sapiens gene names (unchecked): HMGB1, IRF3, TBK1, FDX1, LIAS, DLAT
